Text mining of the figure suggests these Homo sapiens genes: TYK2, IFNG, STAT1, IRF9, STAT2, SOCS1, STAT3, MTOR, SOCS3, MT-CO2, IFNAR1, IFNAR2
Text mining of the figure suggests these Mus musculus genes: Tyk2, Ifng, Stat1, Irf9, Stat2, Socs1, Stat3, Mtor, Socs3, mt-Co2, Ifnar1, Ifnar2

Caption: Modulation of microglial inflammatory responses by IFN-β signaling. IFN-β ligation to its receptor complex, IFNAR, triggers activation of the associated tyrosine kinases JAK1 and TYK2 and the subsequent phosphorylation of STAT1, STAT2, and STAT3 transcription factors. Phosphorylated STAT1 and STAT2 can recruit IRF-9 to the form the trimolecular complex STAT1–STAT2–IRF9 (ISGF3). Phosphorylated STAT3, and ISGF3 translocate to the nucleus and induce the transcription of various interferon-stimulated genes including SOCS1 and SOCS3 as part of a negative feedback loop. SOCS1 and SOCS3 inhibit excessive signaling by pro-inflammatory cytokines via the JAK-STAT pathway. IFN-β can also non-canonically activate the PI3K–AKT–mTOR pathway and suppress microglial inflammatory responses. mTORC1, downstream of PI3K–AKT can phosphorylate and activate STAT3, thereby enhancing expression of SOCS3. Activation of AKT downstream of IFN-β-PI3 inhibits GSK-3 activity through phosphorylation, negatively regulating GSK-3 mediated inflammatory responses, and promoting IL-10 expression. JAK1, Janus kinase 1; TYK2, tyrosine kinase 2; STAT, signal transducer and activator of transcription; IRF9, interferon regulatory factor 9; PI3K, phosphoinositide 3-kinase; AKT, protein Kinase B; mTOR, mammalian target of rapamycin; GSK-3, glycogen synthase kinase 3.
Paper: Microglia in Retinal Degeneration. Khalid Rashid, et al. Front Immunol. 2019;10:1975. PMC6710350, F4
Pathway figure: Microglial inflammatory responses by IFNB signaling
